Curated chemical-gene interactions, Comparative Toxicogenomics Database
Organism: Cyprinus carpio

Interactions in context:
- [the compound results in increased abundance of Arsenic] which results in increased expression of BAXB protein (PMID 32544558)
- Zinc inhibits the reaction [[the compound results in increased abundance of Arsenic] which results in increased expression of BAXB protein] (PMID 32544558)
- [the compound results in increased abundance of Arsenic] which results in increased expression of BBC3 mRNA (PMID 32544558)
- Zinc inhibits the reaction [[the compound results in increased abundance of Arsenic] which results in increased expression of BBC3 mRNA] (PMID 32544558)
- [the compound results in increased abundance of Arsenic] which results in increased expression of CASP3A mRNA (PMID 32544558)
- Zinc inhibits the reaction [[the compound results in increased abundance of Arsenic] which results in increased expression of CASP3A mRNA] (PMID 32544558)
- [the compound results in increased abundance of Arsenic] which results in decreased activity of CAT protein (PMID 34571403)
- [zinc chloride results in increased abundance of Zinc] inhibits the reaction [[the compound results in increased abundance of Arsenic] which results in decreased activity of CAT protein] (PMID 34571403)
- [the compound results in increased abundance of Arsenic] which results in decreased expression of KEAP1B mRNA (PMID 32544558)
- Zinc inhibits the reaction [[the compound results in increased abundance of Arsenic] which results in decreased expression of KEAP1B mRNA] (PMID 32544558)
- [the compound results in increased abundance of Arsenic] which results in decreased phosphorylation of MAPK1 protein (PMID 32544558)
- [the compound results in increased abundance of Arsenic] which results in increased expression of MAPK1 mRNA (PMID 34571403)
- [the compound results in increased abundance of Arsenic] which results in increased phosphorylation of MAPK1 protein (PMID 34571403)
- [zinc chloride results in increased abundance of Zinc] inhibits the reaction [[the compound results in increased abundance of Arsenic] which results in increased expression of MAPK1 protein] (PMID 34571403)
- [zinc chloride results in increased abundance of Zinc] promotes the reaction [[the compound results in increased abundance of Arsenic] which results in increased expression of MAPK1 mRNA] (PMID 34571403)
- Zinc inhibits the reaction [[the compound results in increased abundance of Arsenic] which results in decreased phosphorylation of MAPK1 protein] (PMID 32544558)
- [the compound results in increased abundance of Arsenic] which results in decreased phosphorylation of MAPK3 protein (PMID 32544558)
- [the compound results in increased abundance of Arsenic] which results in increased expression of MAPK3 mRNA (PMID 34571403)
- [the compound results in increased abundance of Arsenic] which results in increased phosphorylation of MAPK3 protein (PMID 34571403)
- [zinc chloride results in increased abundance of Zinc] inhibits the reaction [[the compound results in increased abundance of Arsenic] which results in increased expression of MAPK3 mRNA] (PMID 34571403)
- [zinc chloride results in increased abundance of Zinc] inhibits the reaction [[the compound results in increased abundance of Arsenic] which results in increased expression of MAPK3 protein] (PMID 34571403)
- Zinc inhibits the reaction [[the compound results in increased abundance of Arsenic] which results in decreased phosphorylation of MAPK3 protein] (PMID 32544558)
- [the compound results in increased abundance of Arsenic] which results in increased expression of MYD88 mRNA (PMID 34571403)
- [zinc chloride results in increased abundance of Zinc] inhibits the reaction [[the compound results in increased abundance of Arsenic] which results in increased expression of MYD88 mRNA] (PMID 34571403)
- [the compound results in increased abundance of Arsenic] which affects the localization of NFE2L2A protein (PMID 32544558)
- Zinc affects the reaction [[the compound results in increased abundance of Arsenic] which affects the localization of NFE2L2A protein] (PMID 32544558)
- [the compound results in increased abundance of Arsenic] which results in increased expression of NFE2L3 mRNA (PMID 32544558)
- Zinc inhibits the reaction [[the compound results in increased abundance of Arsenic] which results in increased expression of NFE2L3 mRNA] (PMID 32544558)
- [the compound results in increased abundance of Arsenic] which results in decreased expression of NFKBIA protein (PMID 32544558)
- Zinc inhibits the reaction [[the compound results in increased abundance of Arsenic] which results in decreased expression of NFKBIA protein] (PMID 32544558)
- [the compound results in increased abundance of Arsenic] which results in increased expression of NOS2B mRNA (PMID 32544558, 34571403)
- [zinc chloride results in increased abundance of Zinc] inhibits the reaction [[the compound results in increased abundance of Arsenic] which results in increased expression of NOS2B mRNA] (PMID 34571403)
- Zinc inhibits the reaction [[the compound results in increased abundance of Arsenic] which results in increased expression of NOS2B mRNA] (PMID 32544558)
- [the compound results in increased abundance of Arsenic] which results in increased expression of NQO1 mRNA (PMID 32544558)
- Zinc inhibits the reaction [[the compound results in increased abundance of Arsenic] which results in increased expression of NQO1 mRNA] (PMID 32544558)
- [the compound results in increased abundance of Arsenic] which affects the localization of RELA protein (PMID 32544558)
- Zinc inhibits the reaction [[the compound results in increased abundance of Arsenic] which affects the localization of RELA protein] (PMID 32544558)
- [the compound results in increased abundance of Arsenic] which results in decreased expression of SLC30A5 mRNA (PMID 34571403)
- [zinc chloride results in increased abundance of Zinc] inhibits the reaction [[the compound results in increased abundance of Arsenic] which results in decreased expression of SLC30A5 mRNA] (PMID 34571403)
- [the compound results in increased abundance of Arsenic] which results in increased expression of SLC39A10 mRNA (PMID 34571403)
- [zinc chloride results in increased abundance of Zinc] inhibits the reaction [[the compound results in increased abundance of Arsenic] which results in increased expression of SLC39A10 mRNA] (PMID 34571403)
- [the compound results in increased abundance of Arsenic] which results in increased expression of SLC39A8 mRNA (PMID 34571403)
- [zinc chloride results in increased abundance of Zinc] inhibits the reaction [[the compound results in increased abundance of Arsenic] which results in increased expression of SLC39A8 mRNA] (PMID 34571403)
- [the compound results in increased abundance of Arsenic] which results in increased expression of SOD1 mRNA (PMID 32544558)
- Zinc inhibits the reaction [[the compound results in increased abundance of Arsenic] which results in increased expression of SOD1 mRNA] (PMID 32544558)
- [the compound results in increased abundance of Arsenic] which results in increased expression of TNFA mRNA (PMID 34571403)
- [the compound results in increased abundance of Arsenic] which results in increased expression of TNFA protein (PMID 32544558)
- [zinc chloride results in increased abundance of Zinc] inhibits the reaction [[the compound results in increased abundance of Arsenic] which results in increased expression of TNFA mRNA] (PMID 34571403)
- Zinc inhibits the reaction [[the compound results in increased abundance of Arsenic] which results in increased expression of TNFA protein] (PMID 32544558)
- [the compound results in increased abundance of Arsenic] which results in increased expression of TP53 mRNA (PMID 32544558)
- Zinc inhibits the reaction [[the compound results in increased abundance of Arsenic] which results in increased expression of TP53 mRNA] (PMID 32544558)

Effects on cell and tissue processes:
- [the compound results in increased abundance of Arsenic] which results in increased apoptotic chromosome condensation, in Kidney, Cell Nucleus (PMID 32544558)
- Zinc inhibits the reaction [[the compound results in increased abundance of Arsenic] which results in increased apoptotic chromosome condensation], in Kidney, Cell Nucleus (PMID 32544558)
- [the compound results in increased abundance of Arsenic] which results in increased detection of oxidative stress, in Gills (PMID 34571403)
- [[the compound results in increased abundance of Arsenic] which results in increased detection of oxidative stress] which results in increased abundance of Malondialdehyde, in Gills (PMID 34571403)
- [zinc chloride results in increased abundance of Zinc] inhibits the reaction [[[the compound results in increased abundance of Arsenic] which results in increased detection of oxidative stress] which results in increased abundance of Malondialdehyde], in Gills (PMID 34571403)
- [the compound results in increased abundance of Arsenic] which affects glutathione metabolic process, in Gills (PMID 34571403)
- [[the compound results in increased abundance of Arsenic] which affects glutathione metabolic process] which results in decreased abundance of Glutathione, in Gills (PMID 34571403)
- [zinc chloride results in increased abundance of Zinc] inhibits the reaction [[the compound results in increased abundance of Arsenic] which affects glutathione metabolic process], in Gills (PMID 34571403)
- [the compound results in increased abundance of Arsenic] which results in decreased mitochondrion organization, in Kidney, Mitochondria (PMID 32544558)
- Zinc inhibits the reaction [[the compound results in increased abundance of Arsenic] which results in decreased mitochondrion organization], in Kidney, Mitochondria (PMID 32544558)
- [the compound results in increased abundance of Arsenic] which results in decreased superoxide dismutase activity, in Gills (PMID 34571403)
- [zinc chloride results in increased abundance of Zinc] inhibits the reaction [[the compound results in increased abundance of Arsenic] which results in decreased superoxide dismutase activity], in Gills (PMID 34571403)

Compound: Arsenic Trioxide (MeSH D000077237)
